Schematic drawing of the gene cluster encoding the upper degradation pathway of anaerobic phenanthrene degradation (a) and the proposed degradation pathway (b)
The ATP-independent dihydro-2-phenanthroyl-CoA reductase AprC catalyzes two consecutive two-electron reduction steps of dihydro-2-phenanthroyl-CoA to hexahydro-2-phenanthroyl-CoA in anaerobic phenanthrene degradation. Nadia A. Samak, et al. Appl Environ Microbiol. 2026 Apr;92(4). PMC13101529, F1

Schematic drawing of the gene cluster encoding the upper degradation pathway of anaerobic phenanthrene degradation (a) and the proposed degradation pathway (b). (a) Genes depicted in purple horizontal brick (apaA,B,F,G, I, and J) are proposed to encode the phenanthrene carboxylase subunits because of their similarity to the UbiD-like enzyme naphthalene carboxylase (22). The gene depicted in solid blue (apaC) encodes 2-phenanthroate:CoA ligase investigated in a former study (5). Genes depicted in solid red (apaD, E, and H) are similar to genes for ParA/MinD ATPase like, MRP, Fer4_NifH superfamily and conserved hypothetical proteins with unknown function. The gene depicted in dotted purple (aprA) is proposed to encode a ferredoxin, providing low-potential electrons for aryl-CoA reductases, needed for anaerobic degradation of PAHs (24). Genes depicted in yellow vertical strips (aprB-E) encode 2-phenanthroyl-CoA reductase (23), dihydro-2-phenanthroyl-CoA reductase (investigated in this study), a putative hexahydro-2-phenanthroyl-CoA reductase, and a putative octahydro-2-phenanthroyl-CoA reductase, respectively (9, 25). Genes depicted in light blue large confetti are proposed to encode the β-oxidation-like enzymes that could be responsible for opening the reduced phenanthroyl-CoA ring system as deduced from the similarity to enzymes in the naphthalene degradation pathway (22). (b) Proposed partial anaerobic phenanthrene degradation pathway. Verified enzyme reactions are illustrated in black, while the enzyme reactions investigated in this study are highlighted in blue. The indicated isomers of dihydro-2-phenanthroyl-CoA [4] and 5,6,7,8,9,10-hexahydro-2-phenanthroyl-CoA [6] are only proposed structures since the exact positions of the saturated bonds are not known yet
